# Fst
Organism: Mus musculus
Protein name: Follistatin

Receptors in cell-cell communication lists:
1. Bmpr1b (Bone morphogenetic protein receptor type-1B): listed by Cain 2020, LIANA mouse consensus, OmniPath ligrecextra, Skelly 2018; PMID 32196115
2. Bmpr2 (Bone morphogenetic protein receptor type-2): listed by Cain 2020, LIANA mouse consensus, OmniPath ligrecextra, Skelly 2018; PMID 32196115
3. Hjv (Hemojuvelin): listed by Cain 2020, OmniPath ligrecextra, Skelly 2018; PMID 32196115
4. Gdf1 (Embryonic growth/differentiation factor 1): listed by OmniPath ligrecextra; stimulation
5. Gdf3 (Growth/differentiation factor 3): listed by OmniPath ligrecextra; stimulation
6. Inhba (Inhibin beta A chain): listed by OmniPath ligrecextra; inhibition; PMID 22037168, 7887917, 16198295, 17409095, 22267736, 24627466
7. Inhbb (Inhibin beta B chain): listed by OmniPath ligrecextra; inhibition
8. Inhbc (Inhibin beta C chain): listed by OmniPath ligrecextra; inhibition
9. Inhbe (Inhibin beta E chain): listed by OmniPath ligrecextra; inhibition; PMID 12242034
10. Nodal (Nodal): listed by OmniPath ligrecextra; stimulation
11. Q91YU7: listed by OmniPath ligrecextra; stimulation
12. Tgfb1 (Transforming growth factor beta-1 proprotein): listed by OmniPath ligrecextra; stimulation
13. Tgfb2 (Transforming growth factor beta-2 proprotein): listed by OmniPath ligrecextra; stimulation